St8sia1-deficiency in mice alters tumor environments of gliomas, leading to reduced disease severity
St8sia1-deficiency in mice alters tumor environments of gliomas, leading to reduced disease severity. Pu Zhang, et al. Nagoya J Med Sci. 2021 Aug;83(3):535-549. PMC8438004, F1

Synthetic pathway of gangliosides, and the RCAS/Gtv-a system used to generate gliomas in miceFig. 1a: The majority of glycosphingolipids are generated from glucosylceramide (GlcCer). In the normal brain, major gangliosides consist of GM1, GD1a, GD1b, and GT1b. Gangliosides deleted in GD3S-KO mice are indicated by a square.Fig. 1b: The RCAS/Gtv-a system used to generate gliomas in mice is shown. To clarify the roles of GD3S in gliomas, we used GD3-expressing (WT) and GD3S-KO mice. By injecting DF1 chicken fibroblast cells producing RCAS virus with PDGFB cDNA into newborn transgenic mice of Tv-a, astrocyte-lineage gliomas can be found at 1–2 weeks after injection, when p53-KO-background mice are used.

Possible Homo sapiens genes, matched automatically to the figure's text: PDGFB, TG, MICE, GFAP
